# rhamnogalacturonan endolyase
EC 4.2.2.23
Class: Lyases > Carbon-oxygen lyases > Acting on polysaccharides
Systematic name: alpha-L-rhamnopyranosyl-(1->4)-alpha-D-galactopyranosyluronate endolyase
Also called: rhamnogalacturonase B; alpha-L-rhamnopyranosyl-(1->4)-alpha-D-galactopyranosyluronide lyase; Rgase B; rhamnogalacturonan alpha-L-rhamnopyranosyl-(1,4)-alpha-D-galactopyranosyluronide lyase; RG-lyase; YesW; RGL4; Rgl11A; Rgl11Y; RhiE

Reaction
Endotype eliminative cleavage of L-alpha-rhamnopyranosyl-(1->4)-alpha-D-galactopyranosyluronic acid bonds of rhamnogalacturonan I domains in ramified hairy regions of pectin leaving L-rhamnopyranose at the reducing end and 4-deoxy-4,5-unsaturated D-galactopyranosyluronic acid at the non-reducing end.

Comment
The enzyme is part of the degradation system for rhamnogalacturonan I in Bacillus subtilis strain 168 and Aspergillus aculeatus.

Orthologs
rhamnogalacturonan endolyase (RGL4, rhiE, K18195): Arabidopsis AT1G09880, AT1G09890, AT1G09910, AT2G22620, AT4G24430, AT4G37950, AT4G38030
rhamnogalacturonan endolyase (yesW, K18197)

History
EC 4.2.2.23 created 2011

References
Mutter M et al. Rhamnogalacturonase B from Aspergillus aculeatus is a rhamnogalacturonan alpha-L-rhamnopyranosyl-(1-->4)-alpha-D-galactopyranosyluronide lyase. Plant Physiol 110:73-7 (1996) PMID:8587995
Azadi P et al. The backbone of the pectic polysaccharide rhamnogalacturonan I is cleaved by an endohydrolase and an endolyase. Glycobiology 5:783-9 (1995) PMID:8720076
Mutter M et al. Characterization of recombinant rhamnogalacturonan alpha-L-rhamnopyranosyl-(1,4)-alpha-D-galactopyranosyluronide lyase from Aspergillus aculeatus. An enzyme that fragments rhamnogalacturonan I regions of pectin. Plant Physiol 117:141-52 (1998) PMID:9576783
Kadirvelraj R et al. A stepwise optimization of crystals of rhamnogalacturonan lyase from Aspergillus aculeatus. Acta Crystallogr D Biol Crystallogr 58:1346-9 (2002) PMID:12136151
Laatu M and Condemine G. Rhamnogalacturonate lyase RhiE is secreted by the out system in Erwinia chrysanthemi. J Bacteriol 185:1642-9 (2003) PMID:12591882
Pages S et al. A rhamnogalacturonan lyase in the Clostridium cellulolyticum cellulosome. J Bacteriol 185:4727-33 (2003) PMID:12896991
Ochiai A et al. Crystallization and preliminary X-ray analysis of the rhamnogalacturonan lyase YesW from Bacillus subtilis strain 168, a member of polysaccharide lyase family 11. Acta Crystallogr Sect F Struct Biol Cryst Commun 62:438-40 (2006) PMID:16682770
Jensen MH et al. Structural and biochemical studies elucidate the mechanism of rhamnogalacturonan lyase from Aspergillus aculeatus. J Mol Biol 404:100-11 (2010) PMID:20851126
